Yme1l1 (MGI:MGI:1351651)
GO-CAM causal activity model. Organism: Mus musculus.

Other statements:
- Yme1l1 (located in mitochondrion) [PMID 18614015]